Left side:
- 9beta-pimara-7,15-dien-19-al [9β-pimara-7,15-dien-19-al]: CHEBI:63658; formula C20H30O, charge 0; SMILES C=C[C@]1(C)CC[C@@H]2C(=CC[C@@H]3[C@]2(C)CCC[C@]3(C)C=O)C1
- reduced [NADPH--hemoprotein reductase]: GENERIC:11964; reactive part FMNH2 (CHEBI:57618)
- O2 [dioxygen]: CHEBI:15379; formula O2, charge 0; SMILES O=O
Right side:
- 9beta-pimara-7,15-dien-19-oate [9β-pimara-7,15-dien-19-oate]: CHEBI:63659; formula C20H29O2, charge -1; SMILES C=C[C@]1(C)CC[C@@H]2C(=CC[C@@H]3[C@]2(C)CCC[C@]3(C)C(=O)[O-])C1
- oxidized [NADPH--hemoprotein reductase]: GENERIC:11965; reactive part FMN (CHEBI:58210)
- H2O [water]: CHEBI:15377; formula H2O, charge 0; SMILES O
- 2 x H(+) [hydron]: CHEBI:15378; formula H, charge 1; SMILES [H+]
Reaction SMILES (left to right): [H][C@@]12C/C=C3/C[C@](C)(C=C)CC[C@@]3([H])[C@@]1(C)CCC[C@]2(C)C=O.CC1=C(C)C=C2C(=C1)NC1=C(NC(=O)NC1=O)N2C[C@H](O)[C@H](O)[C@H](O)COP(=O)([O-])[O-].O=O>>[H][C@@]12C/C=C3/C[C@](C)(C=C)CC[C@@]3([H])[C@@]1(C)CCC[C@]2(C)C(=O)[O-].CC1=C(C)C=C2C(=C1)/N=C1/C(=O)[N-]C(=O)N=C1N2C[C@H](O)[C@H](O)[C@H](O)COP(=O)([O-])[O-].[H]O[H].[H+].[H+]
Status: approved, chemically balanced.

Literature: PMID:21175892

These participants make up RHEA:31963: 9beta-pimara-7,15-dien-19-al + reduced [NADPH--hemoprotein reductase] + O2 = 9beta-pimara-7,15-dien-19-oate + oxidized [NADPH--hemoprotein reductase] + H2O + 2 H(+)
Cross-references: MetaCyc RXN-12882; KEGG R09864
Comment: RHEA:31963 part of RHEA:31951.
